# 3-isopropylmalate dehydrogenase (leuB, UniProt P30125)

Organism: Escherichia coli K-12
EC: 1.1.1.85
Copies in the complex: 2

## Function
Involved in magnesium ion binding. Catalyzes the oxidation of 3-carboxy-2-hydroxy-4- methylpentanoate (3-isopropylmalate) to 3-carboxy-4-methyl-2- oxopentanoate. The product decarboxylates to 4-methyl-2 oxopentanoate.

## Reactions catalysed
3-Isopropylmalate + NAD => NADH + Hydrogen Ion + 2-Isopropyl-3-oxosuccinate

## Reactions it takes part in
3-isopropylmalate dehydrogenase  => 3-isopropylmalate dehydrogenase